SynGO synapse annotation of Podxl
GO-CAM causal activity model. Organism: Mus musculus.
Rationale: PODXL is required for correct synaptogenesis in the hippocampus (Fig. 6). Confocal imaging of mouse hippocampal cultured neurons and electron microscopy imaging of both tissue slice and cultures showed a 23~28% decreased density of synaptic contacts.. Experimental description: Result section text related to Figure 6; "podxl-deficient mice do not survive after birth, therefore to ascertain whether decreased synaptogenesis is transient or persistent, we prepared organotypic hippocampal slices from E18 embryos that were cultured for 7 DIV."

Annotated activities:
1. activity of Podxl [cell-based assay, confocal microscopy, electron microscopy, knockout: PMID 20706633]
   part of: regulation of synapse assembly (occurs in hippocampal formation) [PMID 20706633]

Gene products: Podxl